Candidate Homo sapiens genes, from OCR of the figure and alias matching: CA1, LPA, CD38

Caption: Schematic overview of intracellular Ca2+ cycling. (A) The most prominent homeostatic event in epileptic hippocampus is the accumulation of intracellular calcium. (B) General scheme of Ca2+ influx pathways indicating the disrupted pathways in epileptic hippocampus: 1. NMDA glutamate receptor 2. AMPA glutamate receptor 3. Calcium influx activated by ADPRC as a second messenger, and 4. Ca2+-release channels from endoplasmic reticulum including LPAR3 receptor pathway.
Paper: Proteomic profiling of the rat hippocampus from the kindling and pilocarpine models of epilepsy: potential targets in calcium regulatory network. Leila Sadeghi, et al. Sci Rep. 2021;11:8252. PMC8050094, Figure 6
Pathway figure: Intracellular Ca2+ cycling
